MNXR203216: reaction in the MetaNetX namespace

Reaction: S-adenosyl-L-homocysteine + 6,7-O,O-dimethyldeacetylisoipecoside + H(+) = S-adenosyl-L-methionine + 7-O-methyldeacetylisoipecoside
Mass and charge balanced.

The same reaction in each source database:
- Rhea 80667: 7-O-methyldeacetylisoipecoside + S-adenosyl-L-methionine = 6,7-O,O-dimethyldeacetylisoipecoside + S-adenosyl-L-homocysteine + H(+)
